Sryip3 (MGI:MGI:2178115)
GO-CAM causal activity model. Organism: Mus musculus.

Annotated activities:
- Sryip3 has protein binding; input Sry [PMID 10410901]
Other statements:
- Sryip3 (located in nucleus) [PMID 10410901]